MNXR179725: alpha-glucosidase, putative

Reaction: D-glucose (MNXM1364061) + G00171 (MNXM9298) = G00009 (MNXM9288) + H2O (WATER)
Not balanced or not checked.
Compounds:
- D-glucose (MNXM1364061; chebi:4167), C6H12O6, charge 0, SMILES OC[C@H]1OC(O)[C@H](O)[C@@H](O)[C@@H]1O
- G00171 (MNXM9298; keggG:G00171)
- G00009 (MNXM9288; keggG:G00009)
- H2O (WATER; mnx:WATER), H2O, charge 0, SMILES [H]O[H]
EC numbers: 3.2.1.106 (mannosyl-oligosaccharide glucosidase)

The same reaction in each source database:
- ModelSEED rxn31289 (alpha-glucosidase, putative; R_R05979_c): H2O + G00009 = D-Glucose + G00171
